Adenoma
Organism: Homo sapiens
Source: DisGeNet, disease

Members (32):
- ABCG2, AIP, ALOX5, AMACR, APC, ATP1A1, ATP2A3, ATP2B3, BCL2, BCL2L1, CACNA1D, CTNNB1, CYP1B1, GJA1, GJB1, IGF1, KCNJ5, KRAS, MTRR, MUC2, NF1, PRL, PTMA, SELENOP, SLC19A1, SUZ12, TCN2, TP53, TRPM7, TSHR, TXNRD1, VHL